EC 1.14.19.n5: versicolorin B desaturase

Reaction catalysed:
- versicolorin B + NADPH + O2 + H(+) = versicolorin A + NADP(+) + 2 H2O
Comments:
- The enzyme is specific for NADP.
- Involved in the synthesis of aflatoxins in the fungus Aspergillus parasiticus.
Class: Oxidoreductases (EC 1.-.-.-) > Acting on paired donors, with incorporation or reduction of molecular oxygen. The oxygen incorporated need not be derived from O2 (EC 1.14.-.-) > With oxidation of a pair of donors resulting in the reduction of molecular oxygen to two molecules of water (EC 1.14.19.-)
Rhea reactions: versicolorin B + NADPH + O2 + H(+) = versicolorin A + NADP(+) + 2 H2O (RHEA:35743)
Cofactors recorded on its proteins: heme (3)
Pathways recorded on its proteins:
- Mycotoxin biosynthesis; aflatoxin biosynthesis (1)
- Mycotoxin biosynthesis; sterigmatocystin biosynthesis (1)
- Mycotoxin biosynthesis (1)

Swiss-Prot proteins (3 in 3 organisms):
- Aspergillus nidulans (strain FGSC A4 / ATCC 38163 / CBS 112.46 / NRRL 194 / M139) (Emericella nidulans): stcL (Q00707)
- Aspergillus parasiticus (strain ATCC 56775 / NRRL 5862 / SRRC 143 / SU-1): aflL (Q9UW95)
- Dothistroma septosporum (strain NZE10 / CBS 128990) (Red band needle blight fungus) (Mycosphaerella pini): verB (M2XHZ0)
